Curated lipid reactions of one Homo sapiens enzyme (SwissLipids):

- dodecanoyl-CoA + L-serine + H+ => CO2 + 3-dehydrotetradecasphinganine(1+) + CoA [RHEA:35680]
- H+ + L-serine + tetradecanoyl-CoA => CO2 + 3-dehydrohexadecasphinganine(1+) + CoA [RHEA:35676]

Together, these records describe SPTLC3 (Serine palmitoyltransferase 3, Q9NUV7), Homo sapiens.